Organism: Homo sapiens
Source: CORUM
Cell line: Jurkat cells
Purification: coimmunoprecipitation
Reference: PMID 10790433

Subunits (2):
- FYN (FYN proto-oncogene, Src family tyrosine kinase): Tyrosine-protein kinase Fyn
- PAG1 (phosphoprotein membrane anchor with glycosphingolipid microdomains 1): Phosphoprotein associated with glycosphingolipid-enriched microdomains 1

Complex: FYN-PAG1 complex
In contrast to the CSK-PAG1 complex, formation of the FYN-PAG1 complex is not dependent on tyrosine phosphorylation of PAG1.
